RYamide receptor
KEGG ortholog K14072
Symbol: Rya-R, NEPYR

## Functional classification
- KEGG Orthology (KO) > Brite Hierarchies > Protein families: signaling and cellular processes > G protein-coupled receptors
- G protein-coupled receptors > Rhodopsin family > Peptide > Tachykinin

## Genes in model organisms
- Drosophila melanogaster (fruit fly): RYa-R
- Caenorhabditis elegans (nematode): npr-22

## Cross-references
- GO: 0004983

## References
- Li XJ et al. Cloning, functional expression, and developmental regulation of a neuropeptide Y receptor from Drosophila melanogaster. J Biol Chem 267:9-12 (1992) PMID:1370455
